Organism: Klebsiella variicola (strain 342) (Klebsiella pneumoniae)

Member: Propionate kinase, gene pduW (KPK_0893), UniProt B5XUR6, EC 2.7.2.15
  propanoate + ATP = propanoyl phosphate + ADP [RHEA:23148]
  Location: Cytoplasm
  Function: Works with phosphate acetyltransferase (pta) to capture exogenous propionate and regenerate propionyl-CoA during degradation of 1,2-propanediol (1,2-PD).
  Evidence for the pathway: curator inference

Pathway: 1,2-propanediol degradation (polyol metabolism) in Klebsiella variicola (strain 342) (Klebsiella pneumoniae).
